MNXR103877: RE3338

Reaction: NADH (MNXM10) + 3,5-dioxo-12(R)-hydroxy-eicosa-8E,10E,14Z-trienoyl-CoA (MNXM162898) + H(+) (MNXM1) = 3(S),12(R)-dihydroxy-5-oxo-eicosa-8E,10E,14Z-trienoyl-CoA (MNXM162895) + NAD(+) (MNXM8)
Mass and charge balanced.
Compounds:
- NADH (MNXM10; chebi:57945), C21H27N7O14P2, charge -2, SMILES NC(=O)C1=CN([C@@H]2O[C@H](COP(=O)([O-])OP(=O)([O-])OC[C@H]3O[C@@H](N4C=NC5=C4N=CN=C5N)[C@H](O)[C@@H]3O)[C@@H](O)[C@H]2O)C=CC1
- 3,5-dioxo-12(R)-hydroxy-eicosa-8E,10E,14Z-trienoyl-CoA (MNXM162898; biggM:CE5345), C41H60N7O20P3S, charge -4, SMILES CCCCCC=CC[C@@H](O)/C=C/C=C/CCC(=O)CC(=O)CC(=O)SCCN=C([O-])CCN=C([O-])C(O)C(C)(C)COP(=O)(O)OP(=O)(O)OCC1O[C@H](N2C=NC3=C(N)N=CN=C32)C(O)C1OP(=O)([O-])[O-]
- H(+) (MNXM1; mnx:PROTON), H, charge 1, SMILES [H+]
- 3(S),12(R)-dihydroxy-5-oxo-eicosa-8E,10E,14Z-trienoyl-CoA (MNXM162895; biggM:CE5344), C41H62N7O20P3S, charge -4, SMILES CCCCCC=CC[C@@H](O)C=CC=CCCC(=O)C[C@H](O)CC(=O)SCCN=C([O-])CCN=C([O-])C(O)C(C)(C)COP(=O)(O)OP(=O)(O)OC[C@@H]1O[C@H](N2C=NC3=C(N)N=CN=C32)[C@H](O)[C@@H]1OP(=O)([O-])[O-]
- NAD(+) (MNXM8; chebi:57540), C21H26N7O14P2, charge -1, SMILES NC(=O)C1=CC=C[N+]([C@@H]2O[C@H](COP(=O)([O-])OP(=O)([O-])OC[C@H]3O[C@@H](N4C=NC5=C4N=CN=C5N)[C@H](O)[C@@H]3O)[C@@H](O)[C@H]2O)=C1

The same reaction in each source database:
- BiGG RE3338C (RE3338): H+ + Nicotinamide adenine dinucleotide - reduced + 3,5-dioxo-12(R)-hydroxy-eicosa-8E,10E,14Z-trienoyl-CoA = Nicotinamide adenine dinucleotide + 3(S),12(R)-dihydroxy-5-oxo-eicosa-8E,10E,14Z-trienoyl-CoA
- BiGG RE3338M (RE3338): H+ + Nicotinamide adenine dinucleotide - reduced + 3,5-dioxo-12(R)-hydroxy-eicosa-8E,10E,14Z-trienoyl-CoA = Nicotinamide adenine dinucleotide + 3(S),12(R)-dihydroxy-5-oxo-eicosa-8E,10E,14Z-trienoyl-CoA
- BiGG RE3338X (RE3338): H+ + Nicotinamide adenine dinucleotide - reduced + 3,5-dioxo-12(R)-hydroxy-eicosa-8E,10E,14Z-trienoyl-CoA = Nicotinamide adenine dinucleotide + 3(S),12(R)-dihydroxy-5-oxo-eicosa-8E,10E,14Z-trienoyl-CoA
